Regulated operon: ywkAB
Species: Bacillus subtilis 168
Database: DBTBS 4.1

Genes
Genes Synonyms Direction Genome position Function COG ID
ywkA maeA - 3800418..3802166 COG0281C
ywkB
- 3799377..3800336 COG0679R

Operon evidence: Northern blotting (2.8 kb transcript); genes further downstream are on the opposite strand
Reference: Doan T, et al. (2003), Genbank Z49782

Promoters

Binding factor Regulation Location Absolute position Binding seq.(cis-element) Experimental evidence
SigA Promoter -49:+11 3802235..3802294 GTAATTTTCTTCTCTTGAATTTTGATTTTGACAGGCATACAATAGCTTACGTAATGTAAA Doan T, et al. (2003): PE
YufM Positive -88:-30 3802275..3802337 AATATTCAATTAAAAAATTTAAATAAGTATATTAAAAAATTAAGTAATTTTCTTCTCTTGAAT Doan T, et al. (2003): NB PE RG FT

Terminator

Terminator sequence Absolute position Position from stop codon Free energy [kcal/mol] Downstream of
AAAAAGCTCCCTTTAAGGGAGCTTTTTGCTTTAGGTT
     >>>>>>>   <<<<<<<
3799352..3799368
9..25
-13.2
ywkB
